peramine biosynthesis (MetaCyc pathway; reactions matched in BKMS-react)

-  (EC 6.3.2): S-adenosyl-L-methionine + (S)-1-pyrroline-5-carboxylate + L-arginine + ATP = peramine + S-adenosyl-L-homocysteine + AMP + diphosphate + H2O + H+
   note: natural substrates
   ids: MetaCyc RXN-16089
Gene names in square brackets are Swiss-Prot proteins with that EC number.